RHEA:84863: (2E,4E,8Z,11Z,14Z)-eicosapentaenoyl-CoA + NADPH + H(+) = (3E,8Z,11Z,14Z)-eicosatetraenoyl-CoA + NADP(+)

Left side:
- (2E,4E,8Z,11Z,14Z)-eicosapentaenoyl-CoA [(2E,4E,8Z,11Z,14Z)-icosapentaenoyl-CoA(4−)]: CHEBI:85091; formula C41H60N7O17P3S, charge -4; SMILES CCCCC/C=C\C/C=C\C/C=C\CC/C=C/C=C/C(=O)SCCNC(=O)CCNC(=O)[C@H](O)C(C)(C)COP(=O)([O-])OP(=O)([O-])OC[C@H]1O[C@@H](n2cnc3c(N)ncnc32)[C@H](O)[C@@H]1OP(=O)([O-])[O-]
- NADPH [NADPH(4−)]: CHEBI:57783; formula C21H26N7O17P3, charge -4; SMILES NC(=O)C1=CN([C@@H]2O[C@H](COP(=O)([O-])OP(=O)([O-])OC[C@H]3O[C@@H](n4cnc5c(N)ncnc54)[C@H](OP(=O)([O-])[O-])[C@@H]3O)[C@@H](O)[C@H]2O)C=CC1
- H(+) [hydron]: CHEBI:15378; formula H, charge 1; SMILES [H+]
Right side:
- (3E,8Z,11Z,14Z)-eicosatetraenoyl-CoA [(3E,8Z,11Z,14Z)-icosatetraenoyl-CoA(4−)]: CHEBI:233777; formula C41H62N7O17P3S, charge -4; SMILES CCCCC/C=C\C/C=C\C/C=C\CCC/C=C/CC(=O)SCCNC(=O)CCNC(=O)[C@H](O)C(C)(C)COP(=O)([O-])OP(=O)([O-])OC[C@H]1O[C@@H](n2cnc3c(N)ncnc32)[C@H](O)[C@@H]1OP(=O)([O-])[O-]
- NADP(+) [NADP(3−)]: CHEBI:58349; formula C21H25N7O17P3, charge -3; SMILES NC(=O)c1ccc[n+]([C@@H]2O[C@H](COP(=O)([O-])OP(=O)([O-])OC[C@H]3O[C@@H](n4cnc5c(N)ncnc54)[C@H](OP(=O)([O-])[O-])[C@@H]3O)[C@@H](O)[C@H]2O)c1
Reaction SMILES (left to right): CCCCC/C=C\C/C=C\C/C=C\CC/C=C/C=C/C(=O)SCCNC(=O)CCNC(=O)[C@H](O)C(C)(C)COP(=O)([O-])OP(=O)([O-])OC[C@H]1O[C@@H](N2C=NC3=C2N=CN=C3N)[C@H](O)[C@@H]1OP(=O)([O-])[O-].NC(=O)C1=CN([C@@H]2O[C@H](COP(=O)([O-])OP(=O)([O-])OC[C@H]3O[C@@H](N4C=NC5=C4N=CN=C5N)[C@H](OP(=O)([O-])[O-])[C@@H]3O)[C@@H](O)[C@H]2O)C=CC1.[H+]>>CCCCC/C=C\C/C=C\C/C=C\CCC/C=C/CC(=O)SCCNC(=O)CCNC(=O)[C@H](O)C(C)(C)COP(=O)([O-])OP(=O)([O-])OC[C@H]1O[C@@H](N2C=NC3=C2N=CN=C3N)[C@H](O)[C@@H]1OP(=O)([O-])[O-].NC(=O)C1=CC=C[N+]([C@@H]2O[C@H](COP(=O)([O-])OP(=O)([O-])OC[C@H]3O[C@@H](N4C=NC5=C4N=CN=C5N)[C@H](OP(=O)([O-])[O-])[C@@H]3O)[C@@H](O)[C@H]2O)=C1
Status: preliminary, chemically balanced.
Comment: Inferred from experimental evidence in parent RHEA:45912.
Specific form of: a (2E,4E)-dienoyl-CoA + NADPH + H(+) = a 4,5-saturated-(3E)-enoyl-CoA + NADP(+) (RHEA:45912)

Literature: PMID:10760462, PMID:35951481
